# 3,5,7,9,11,13,15-Heptaoxo-heptadecanoyl-[acp]
KEGG compound C12349

## Properties
- Formula: C17H19O8SR

## Classification
- Lipids > FA  Fatty acyls > FA07 Fatty esters > FA0706 Fatty acyl ACPs

## Cross-references
- PubChem: 582739
- ChEBI: 31100
- LIPIDMAPS: LMFA07060022
